Irani2015 - Genome-scale metabolic model of P.pastoris N-glycosylation (BioModels BIOMD0000001096): Glycolysis / Gluconeogenesis
Organism: Komagataella pastoris
13 reactions and 20 genes.

1. 2-phospho-D-glycerate hydro-lyase (phosphoenolpyruvate-forming) (r891)
   2-Phospho-D-glycerate_C3H7O7P <=> H2O_H2O + Phosphoenolpyruvate_C3H5O6P  (cytosol)
   Genes: PAS_chr3_0082

2. ATP:pyruvate 2-O-phosphotransferase (r576)
   ADP_C10H15N5O10P2 + Phosphoenolpyruvate_C3H5O6P => ATP_C10H16N5O13P3 + Pyruvate_C3H4O3  (cytosol)
   Genes: PAS_chr2-1_0769

3. ATP:alpha-D-glucose 6-phosphotransferase (r552)
   ATP_C10H16N5O13P3 [cytosol] + alpha-D-Glucose_C6H12O6 [extracellular] => ADP_C10H15N5O10P2 [cytosol] + alpha-D-Glucose 6-phosphate_C6H13O9P [cytosol]
   Genes: (PAS_chr3_1192) or (PAS_chr4_0624) or (PAS_chr1-4_0447) or (PAS_chr1-4_0561)

4. ATP:3-phospho-D-glycerate 1-phosphotransferase (r596)
   ATP_C10H16N5O13P3 + 3-Phospho-D-glycerate_C3H7O7P <=> ADP_C10H15N5O10P2 + 3-Phospho-D-glyceroyl phosphate_C3H8O10P2  (cytosol)
   Genes: PAS_chr1-4_0292

5. D-glyceraldehyde-3-phosphate:NAD+ oxidoreductase (phosphorylating) (r146)
   Orthophosphate_H3O4P + D-Glyceraldehyde 3-phosphate_C3H7O6P + NAD+_C21H27N7O14P2 <=> 3-Phospho-D-glyceroyl phosphate_C3H8O10P2 + NADH_C21H29N7O14P2 + H+_H  (cytosol)
   Genes: PAS_chr2-1_0437

6. D-Glucose-6-phosphate phosphohydrolase (r736)
   alpha-D-Glucose 6-phosphate_C6H13O9P + H2O_H2O => alpha-D-Glucose_C6H12O6 + Orthophosphate_H3O4P  (cytosol)

7. D-Glucose 1-epimerase (r975)
   alpha-D-Glucose_C6H12O6 <=> beta-D-Glucose_C6H12O6  (cytosol)

8. beta-D-Glucose 6-phosphate ketol-isomerase (r984)
   alpha-D-Glucose 6-phosphate_C6H13O9P <=> beta-D-Fructose 6-phosphate_C6H13O9P  (cytosol)
   Genes: PAS_chr3_0456

9. ATP:D-fructose-6-phosphate 1-phosphotransferase (r557)
   ATP_C10H16N5O13P3 + beta-D-Fructose 6-phosphate_C6H13O9P => ADP_C10H15N5O10P2 + beta-D-Fructose 1,6-bisphosphate_C6H14O12P2  (cytosol)
   Genes: PAS_chr1-4_0047 and PAS_chr2-1_0402 and PAS_chr4_0308

10. beta-D-Fructose 1,6-bisphosphate 1-phosphohydrolase (r706)
   H2O_H2O + beta-D-Fructose 1,6-bisphosphate_C6H14O12P2 => Orthophosphate_H3O4P + beta-D-Fructose 6-phosphate_C6H13O9P  (cytosol)
   Genes: PAS_chr3_0868

11. beta-D-fructose-1,6-bisphosphate D-glyceraldehyde-3-phosphate-lyase (r872)
   beta-D-Fructose 1,6-bisphosphate_C6H14O12P2 <=> Glycerone phosphate_C3H7O6P + D-Glyceraldehyde 3-phosphate_C3H7O6P  (cytosol)
   Genes: (PAS_chr1-1_0072) or (PAS_chr1-1_0319)

12. D-glyceraldehyde-3-phosphate aldose-ketose-isomerase (r978)
   D-Glyceraldehyde 3-phosphate_C3H7O6P <=> Glycerone phosphate_C3H7O6P  (cytosol)
   Genes: PAS_chr3_0951

13. 2-Phospho-D-glycerate 2,3-phosphomutase (r988)
   2-Phospho-D-glycerate_C3H7O7P <=> 3-Phospho-D-glycerate_C3H7O7P  (cytosol)
   Genes: (PAS_chr3_0826) or (PAS_chr1-1_0427) or (PAS_chr2-2_0177) or (PAS_chr3_0693)